SOX9
Type: protein
Organism: Homo sapiens
Identifier: P48436
Protein name: Transcription factor SOX-9

Curated causal relations that act on it:
ADCK5 (Uncharacterized aarF domain-containing protein kinase 5) up-regulates the activity of SOX9 by phosphorylation at Ser181 (YQPRRRKsVKNGQAE).
  Evidence (PMID 32277958): Here we investigated the mechanism of ADCK5 involved in regulating invasion and migration of lung cancer cells, and showed that ADCK5 might regulate the expression of tumor oncogene human pituitary tumor transforming gene-1 (PTTG1) by phosphorylating transcription factor SOX9 Mutagenesis of potential serine phosphorylation sites on SOX9 indicated that serine 181 might be required to maintain transcription activation of SOX9 as well as increase PTTG1 levels.

PRKACA (cAMP-dependent protein kinase catalytic subunit alpha) up-regulates SOX9 by phosphorylation at Ser64 (EPDLKKEsEEDKFPV), Ser181 (YQPRRRKsVKNGQAE).
  Evidence (PMID 15889150; Homo sapiens): We find that activation of camp-dependent protein kinase a (pka) induces phosphorylation of sox9 on its two s64 and s181 pka sites, and its nuclear localization by enhancing sox9 binding to the nucleocytoplasmic transport protein importin beta.

ROCK1 (Rho-associated protein kinase 1) up-regulates SOX9 by phosphorylation at Ser181 (YQPRRRKsVKNGQAE).
  Evidence (PMID 20039424; Homo sapiens): Rho kinase-dependent activation of sox9 in chondrocytes. In vitro, rock directly phosphorylated sox9 at ser(181), and the overexpression of rock or the activation of the rhoa pathway in sw1353 chondrosarcoma cells increased sox9(ser181) phosphorylation

DLK1 (Protein delta homolog 1) up-regulates SOX9 by transcriptional regulation (indirect).
  Evidence (PMID 19254573; Homo sapiens): Pref-1 inhibits adipocyte differentiation through upregulating sox9 expression.

DLK1 (Protein delta homolog 1) increases the expression of SOX9 by transcriptional regulation (indirect).
  Evidence (PMID 19254573; Homo sapiens): Pref-1 inhibits adipocyte differentiation through upregulating sox9 expression.

ERK1/2 (protein family: MAPK3, MAPK1) up-regulates SOX9 by transcriptional regulation (indirect).
  Evidence (PMID 20457810; Homo sapiens): Soluble pref-1 inhibits adipocyte differentiation through the activation of extracellular signal-regulated kinase/mitogen-activated protein kinase (erk/mapk) and the subsequent upregulation of sox9 expression.

MAPK3 (Mitogen-activated protein kinase 3) increases the expression of SOX9 by transcriptional regulation (indirect).
  Evidence (PMID 20457810; Homo sapiens): Soluble pref-1 inhibits adipocyte differentiation through the activation of extracellular signal-regulated kinase/mitogen-activated protein kinase (erk/mapk) and the subsequent upregulation of sox9 expression.

MAPK3 (Mitogen-activated protein kinase 3) up-regulates SOX9 by transcriptional regulation (indirect).
  Evidence (PMID 20457810; Homo sapiens): Soluble pref-1 inhibits adipocyte differentiation through the activation of extracellular signal-regulated kinase/mitogen-activated protein kinase (erk/mapk) and the subsequent upregulation of sox9 expression.

SPP1 (Osteopontin) increases the expression of SOX9 by transcriptional regulation (indirect).
  Evidence (PMID 34418441; Homo sapiens, fibroblast, pancreatic ductal carcinoma cell): The OPN/SPP1 KD CAF-CM treated cells significantly reduced the OPN/SPP1, ALDH1A1, ALDH1A3, CD44, KLF4, SOX2, OCT3/4, SOX9, BMI1, and NANOG

TCF4 (Transcription factor 4) increases the expression of SOX9 by transcriptional regulation (indirect).
  Evidence (PMID 15240568; Homo sapiens): The β-catenin–TCF4 complex activity is required for SOX9 expression.

CDKL5 (Cyclin-dependent kinase-like 5) down-regulates the activity of SOX9 by phosphorylation at Ser199 (ATEQTHIsPNAIFKA).
  Evidence (PMID 32317630; Homo sapiens): Based on these studies, we hypothesized that Cdkl5 dependent phosphorylation at Ser 199 suppresses Sox9 function during AKI. We also found that Cdkl5 phosphorylates Sox9 at Ser 199 residue during kidney injury in vivo.

GSK3B (Glycogen synthase kinase-3 beta) down-regulates the activity of SOX9 by phosphorylation at Thr236 (GQSQGPPtPPTTPKT).
  Evidence (PMID 27566146; Homo sapiens): (E) The SOX9 K2 domain is phosphorylated by GSK3β at T236. Based on our findings that inhibition of GSK3β prevents DNA damage-induced SOX9 degradation, and that FBW7 targets SOX9 for degradation after DNA damage, we reasoned that phosphorylation of SOX9 by GSK3β is required for FBW7-mediated SOX9 degradation.

PRKG2 (cGMP-dependent protein kinase 2) down-regulates the activity of SOX9 by phosphorylation.
  Evidence (PMID 19543319; Homo sapiens): Cyclic GMP-dependent protein kinase II inhibits cell proliferation, Sox9 expression and Akt phosphorylation in human glioma cell lines Prkg2 transfected glioma cell lines express a functional cGKII that can phosphorylate VASP and Sox9.

UBE3A (Ubiquitin-protein ligase E3A) destabilizes SOX9 by ubiquitination.
  Evidence (PMID 24155239; Homo sapiens, HEK-293 cell): We show that E6-AP ubiquitinates SOX9 in vitro and in vivo and that SOX9 levels are enhanced after addition of the proteasome inhibitor bortezomib. Similar, siRNA knockdown of E6-AP and the E2 ligase Ubc9 increased cellular SOX9 amounts, supporting the notion that SOX9 may be ubiquitinated in hypertrophic chondrocytes by E6-AP and degraded by proteasomes.